Pathway figure: Rapamycin use in COVID-19
Paper: Targeting T-cell senescence and cytokine storm with rapamycin to prevent severe progression in COVID-19. Loukman Omarjee, et al. Clin Immunol. 2020 Jul;216:108464-108464. PMC7217787, F1
Possible Homo sapiens genes, matched automatically to the figure's text: ACE2, MTOR, CD44, TH, MAVS, CD2, IH, H1-7
Possible Mus musculus genes, matched automatically to the figure's text: mic, Ace2, Mtor, Cd44, Th, Mavs, Pd, Cd2, H17

Caption: Rapamycin use in COVID-19. ①SARS-CoV-2 entry into lungs through respiratory droplets ②Alveolar (Type II) Epithelial cell zoomSARS-CoV-2 bindingACE2 and entry into Alveolar (Type II) Epithelial cell SARS-CoV-2 replication into Alveolar (Type II) Epithelial cell Cell apoptosis releasing DAMPs Innate immune cells recruitment ROS releasing Innate immune response with chemokines and cytokines release ③ DC Zoom Binding SARS-CoV-2 to TLR Activation of NFkB signaling pathway Activation of PI3K/AKT/mTOR signaling pathway Activation NLRP3 inflammasome pathway by the ROS as result of SARS-CoV-2 binding ACE2 Production of IL-1β by Caspase-1 from pro- IL-1β Caspase-1 mediate cell pyroptosis Rapamycin blocks mTOR and finally limits IL-1β and IL-6 production as well as pyroptosis ④ Preferential differentiation of ETC, TH1 and TH17 by activation of mTORC1 pathway by ROS ⑤ ROS, Pyroptosis, extensive and prolonged cytokines release lead to immunosenescence Expression of senescent markers such as PD-1 Senescent Associated Secretory Phenotype (SASP) with IL-1, IL-6, IL-8, TNFα, Chemokines, MMPs, and Growth Factors ⑥ Critical phase of SARS-CoV-2 infection with Cytokine Storm and immunoscenescence SASP and Pyroptosis lead to Macrophages, Monocytes, PMNs recruitment and cytokines release. SASP, Pyroptosis, and cytokines released by Macrophages, Monocytes, and PMNs are the main components of CYTOKINE STORM CD8+ T lymphocytes senescence under cytokine storm and extensive SARS-CoV-2 replication : Cytokine storm increases the numbers of STC expressing the senescent marker PD-1 PD-1+ STC become unable to secrete IFN-γ, Perforin, and Granzyme, and eventually kill the infected cell ⑦ Kinetics of SARS-CoV-2 infection and window of opportunity for rapamycin treatment Abbreviations: DAMPs: Damage Associated Molecular Paterns; PMNs : Polymorphonuclear Leukocytes ; ROS: Reactive Oxygen Species; DC : Dendritic Cell ; TLR : Toll Like Receptor ; ACE2 : Angiotensin Converting Enzyme 2; MAVS : Mitochondrial Anti-Viral Signaling; STC : Senescent T Cell; ETC: Effector T Cell; MTC: Memory T Cell; ARDS : acute respiratory distress syndrome.
